Pyruvate fermentation to lactate in Geobacillus sp. (strain WCH70)

Class: Fermentation

Sub-pathway: (S)-lactate from pyruvate
Step 1 of 1: L-lactate dehydrogenase, gene ldh (GWCH70_0489), UniProt C5D5V2, EC 1.1.1.27
  (S)-lactate + NAD(+) = pyruvate + NADH + H(+) [RHEA:23444]
  Regulation: Allosterically activated by fructose 1,6-bisphosphate (FBP).
  Location: Cytoplasm
  Function: Catalyzes the conversion of lactate to pyruvate.
  Evidence for the pathway: by sequence model
